Creation of alternative pathway C3 convertase

Organism: Gallus gallus
Source: Reactome R-GGA-2132287; GO: complement activation, alternative pathway (GO:0006957)

In mammals, the alternative pathway is activated either by spontaneous hydrolysis of the internal thioester bond of C3 or by covalent attachment of C3b to target surfaces. Factor B binds to both hydrolyzed forms of C3 (or C3i) and surface-bound C3b. Factor B is subsequently cleaved by factor D to generate C3bBb or C3i:Bb, the alternative C3 convertases.
Antibody independent complement activity in chicken shows characteristics similar to those of the mammalian alternative complement pathway. Thus, hemolytic activity of chicken serum against horse erythrocytes (HRBC) required the presence of Mg2+, but not Ca2+ ions. The lysis of HRBC remained unaffected by the treatment with carrageenan, which acts as a C1 inactivator via classical pathway [Otha H et al 1984]. Besides, normal chicken serum, which lacked viral-neutralizing antibody, was found to cause C3 deposition in Fowlpox virus-infected chicken embryonic cells. This C3 deposition occured independently of Ca2+ ions [Otha H et al 1983].
The major proteins of the human alternative pathway are C3, factor B, factor D, properdin and regulatory factors I and H. Complement component C3 and factor B-like protease were purified and characterized in chicken [Laursen I and Koch C 1989; Mavrodis M et al 1995; Koch C 1986; Kjalke M et al 1993]. Predicted chicken factors H (CFH) and I (CFI) show 38% and 51% aminoacid sequence identity with their human counterparts respectively. Factor D and properdin are not found in the chicken genome, but the absence of factor D may reflect technical problems in identifying it due to its simple domain structure [Nonaka M and Kimura A 2006].
Here we assume that chicken processes of the alternative pathway might be occurring in a similar fashion to that in human, forming fluid-phase and surface-bound C3 convertases.
PMID: 8409391, 6315584, 16896831, 6430791, 2587932, 3646826, 7532662

Parent pathway: Complement Cascade
Contains the pathways:
- Formation of fluid-phase convertase C3
- Formation of membrane-bound convertase C3

Genes (sub-pathways included) (2): C3, Unknown